MYH2
Organism: Homo sapiens

Complexes listed under this subunit:
1. muscle myosin complex: MYL1, MYL3, MYL4, MYH1, MYH7, MYH6, MYH8, MYL6B, MYL9, MYH11, MYL5, MYL11, MYH2, MYH13, MYH4 [Compleat; PMID 1776652, 3904738, 3021460, 2458299, 7684189, 1284596, 10388558, 2526655, 2715179, 2789520, 18310078, 6179945]